MNXR199352: lipopolysaccharide N-acetylglucosaminyltransferase

Reaction: UDP (MNXM1102128) + lipid A-core oligosaccharide (Salmonella typhimurium) (MNXM1363724) + H(+) (MNXM1) = UDP-N-acetyl-alpha-D-glucosamine (MNXM1104529) + galactosyl2-(glucosyl)2-(heptosyl)3-Kdo2-lipid A-bisphosphate (Salmonella typhimurium) (MNXM1559503)
Mass and charge balanced.
Compounds:
- UDP (MNXM1102128; chebi:58223), C9H11N2O12P2, charge -3, SMILES O=C1C=CN([C@@H]2O[C@H](COP(=O)([O-])OP(=O)([O-])[O-])[C@@H](O)[C@H]2O)C(=O)N1
- lipid A-core oligosaccharide (Salmonella typhimurium) (MNXM1363724; metacycM:CPD-21537), C163H283N3O88P4, charge -10, SMILES CCCCCCCCCCCCCC(=O)O[C@H](CCCCCCCCCCC)CC(=O)O[C@@H]1[C@@H](NC(=O)C[C@@H](CCCCCCCCCCC)OC(=O)CCCCCCCCCCC)[C@H](OC[C@H]2O[C@H](OP(=O)([O-])[O-])[C@H](NC(=O)C[C@H](O)CCCCCCCCCCC)[C@@H](OC(=O)C[C@H](O)CCCCCCCCCCC)[C@@H]2O)O[C@H](CO[C@]2(C(=O)[O-])C[C@@H](O[C@]3(C(=O)[O-])C[C@@H](O)[C@@H](O)[C@@H]([C@H](O)CO)O3)[C@@H](O[C@H]3O[C@H]([C@@H](O)CO)[C@@H](OP(=O)([O-])[O-])[C@H](O[C@H]4O[C@H]([C@H](O)CO[C@H]5O[C@H]([C@@H](O)CO)[C@@H](O)[C@H](O)[C@@H]5O)[C@@H](OP(=O)([O-])[O-])[C@H](O[C@H]5O[C@H](CO[C@H]6O[C@H](CO)[C@H](O)[C@H](O)[C@H]6O)[C@@H](O)[C@H](O[C@H]6O[C@H](CO)[C@H](O)[C@H](O)[C@H]6O[C@H]6O[C@H](CO)[C@H](O)[C@H](O)[C@H]6O[C@@H]6O[C@H](CO)[C@@H](O)[C@H](O)[C@H]6NC(C)=O)[C@H]5O)[C@@H]4O)[C@@H]3O)[C@@H]([C@H](O)CO)O2)[C@H]1OP(=O)([O-])[O-]
- H(+) (MNXM1; mnx:PROTON), H, charge 1, SMILES [H+]
- UDP-N-acetyl-alpha-D-glucosamine (MNXM1104529; chebi:57705), C17H25N3O17P2, charge -2, SMILES CC(=O)N[C@H]1[C@@H](OP(=O)([O-])OP(=O)([O-])OC[C@H]2O[C@@H](N3C=CC(=O)NC3=O)[C@H](O)[C@@H]2O)O[C@H](CO)[C@@H](O)[C@@H]1O
- galactosyl2-(glucosyl)2-(heptosyl)3-Kdo2-lipid A-bisphosphate (Salmonella typhimurium) (MNXM1559503; metacycM:CPD-24559), C155H270N2O83P4, charge -10, SMILES CCCCCCCCCCCCCC(=O)O[C@H](CCCCCCCCCCC)CC(=O)O[C@@H]1[C@@H](NC(=O)C[C@@H](CCCCCCCCCCC)OC(=O)CCCCCCCCCCC)[C@H](OC[C@H]2O[C@H](OP(=O)([O-])[O-])[C@H](NC(=O)C[C@H](O)CCCCCCCCCCC)[C@@H](OC(=O)C[C@H](O)CCCCCCCCCCC)[C@@H]2O)O[C@H](CO[C@]2(C(=O)[O-])C[C@@H](O[C@]3(C(=O)[O-])C[C@@H](O)[C@@H](O)[C@@H]([C@H](O)CO)O3)[C@@H](O[C@H]3O[C@H]([C@@H](O)CO)[C@@H](OP(=O)([O-])[O-])[C@H](O[C@H]4O[C@H]([C@H](O)CO[C@H]5O[C@H]([C@@H](O)CO)[C@@H](O)[C@H](O)[C@@H]5O)[C@@H](OP(=O)([O-])[O-])[C@H](O[C@H]5O[C@H](CO[C@H]6O[C@H](CO)[C@H](O)[C@H](O)[C@H]6O)[C@@H](O)[C@H](O[C@H]6O[C@H](CO)[C@H](O)[C@H](O)[C@H]6O[C@H]6O[C@H](CO)[C@H](O)[C@H](O)[C@H]6O)[C@H]5O)[C@@H]4O)[C@@H]3O)[C@@H]([C@H](O)CO)O2)[C@H]1OP(=O)([O-])[O-]
EC numbers: 2.4.1.56 (lipopolysaccharide N-acetylglucosaminyltransferase)

The same reaction in each source database:
- MetaCyc RXN-22502: UDP-N-acetyl-alpha-D-glucosamine + galactosyl2-(glucosyl)2-(heptosyl)3-Kdo2-lipid A-bisphosphate (Salmonella typhimurium) => lipid A-core oligosaccharide (Salmonella typhimurium) + UDP + H+
